Thermodynamics of the reactions of ribulose-biphosphate carboxylase (EC 4.1.1.39), NIST TECRDB

D-ribulose 1,5-biphosphate(aq) + carbon dioxide(aq) = 2 3-phospho-D-glycerate(aq)
  Kitzinger C.; Horecker B.L.; Weisbach A; Abstr. 20th Int. Physiol. Congress Brussels (1956). Method: microcalorimetry. Buffer: Tris (0.1 mol dm-3) + HCl and triethanolamine.
  - ΔH -43.1 kJ/mol, T 298.15 K, pH 8.0
D-ribulose 1,5-biphosphate(aq) + carbon dioxide(aq) = 2 3-phospho-D-glycerate(aq)
  Kitzinger C.; Horecker B.L.; Weisbach A; Abstr. 20th Int. Physiol. Congress Brussels (1956). Method: microcalorimetry. Buffer: Tris (0.1 mol dm-3) + HCl and triethanolamine + Tris + HCl.
  - ΔH -61.1 kJ/mol, T 298.15 K, pH 8.0
D-ribulose 1,5-bisphosphate(aq) + O2(aq) = 3-phospho-D-glycerate(aq)
  00FRA/KOS Method: calorimetry.
  - T 298.15 K, pH 8, rating A
D-ribulose 1,5-bisphosphate(aq) + carbon dioxide(aq) = 2 3-phospho-D-glycerate(aq)
  00FRA/KOS Method: calorimetry.
  - T 298.15 K, pH 8, rating A